References for The Transmembrane Anion Transporter Bambusuril (Bambusuril) Family (TC 2.B.34)

Davis, J.T., P.A. Gale, and R. Quesada. (2020). Advances in anion transport and supramolecular medicinal chemistry. Chem Soc Rev. [Epub: Ahead of Print]
Lang, C., A. Mohite, X. Deng, F. Yang, Z. Dong, J. Xu, J. Liu, E. Keinan, and O. Reany. (2017). Semithiobambus[6]uril is a transmembrane anion transporter. Chem Commun (Camb). [Epub: Ahead of Print]
Lisbjerg, M., H. Valkenier, B.M. Jessen, H. Al-Kerdi, A.P. Davis, and M. Pittelkow. (2015). Biotin[6]uril Esters: Chloride-Selective Transmembrane Anion Carriers Employing C-H···Anion Interactions. J. Am. Chem. Soc. 137: 4948-4951.
Torrisi, J., M. Chvojka, P. Jurček, X. Zhang, H. Zeng, V. Šindelář, and H. Valkenier. (2025). Anion Transport by Bambusuril-Bile Acid Conjugates: Drastic Effect of the Cholesterol Content. Angew Chem Int Ed Engl 64: e202424754.